Increase, Endoplasmic reticulum stress leads to Activation, caspases
Key event relationship 3839, AOP-Wiki
Upstream event: Increase, Endoplasmic reticulum stress
Downstream event: Activation, caspases

Part of:
- ROS formation leading to growth inhibition modulated by the Keap1–Nrf2 antioxidant response (AOP 647)